Relations of Homo sapiens ANO8 in Comparative Toxicogenomics Database, through Pathway Commons

ANO8 is affected by Aflatoxin B2 alpha [PMID 30157460]; S-(1,2-dichlorovinyl)-L-cysteine [PMID 35811015]; benzo[a]pyrene [PMID 27901495]; butanal [PMID 26079696]; cisplatin [PMID 27392435]; cytarabine [PMID 21198554]; doxorubicin [PMID 29803840]; lipopolysaccharide [PMID 35811015]; methylarsonous acid [PMID 24625837]; triclosan [PMID 30510588]; valproic acid [PMID 29154799].